Cav1.1 voltage-gated calcium channel complex, CACNA2D1-CACNB4-CACNG1 variant
Organism: Homo sapiens
Complex Portal accession: CPX-8726
Also called: Cav1.1 L‐type channel complex; Skeletal muscle dihydropyridin receptor complex; Skeletal muscle voltage-gated calcium channel complex
Assembly: Heteropentamer

Voltage‐gated calcium channel which reacts to membrane depolarization by opening to allow Ca2+ to move down an electrochemical gradient. The L-type, high voltage-activated Cav1.1 channel is responsible for the excitation-contraction coupling that causes contraction of skeletal muscles in response to changes in membrane potential, relaying an excitatory depolarization in the T-tubular membrane to the calcium release channel in the sarcoplasmic membrane. The action potential-induced conformational changes of the complex activates the type 1 ryanodine receptor (P21817), which releases Ca2+ from the sarcoplasmic reticulum, triggering muscle contraction.

Properties: The transmembrane regions of the alpha1 subunits all share the canonical voltage-gated ion channel fold, consisting of four homologous repeats, each containing six transmembrane helices (S1-S6), are interwoven in a domain-swapped manner. The four sets of S5 and S6 segments enclose the central pore domain, which is responsible for the selective Ca2+ permeation. The S1-S4 segments in each repeat constitute the voltage sensing domains that undergo conformational shifts in response to membrane potential changes, transmitting the electric signals to pore gating. Beta subunits bind via their guanylate kinase domain to the alpha1 subunit, increasing folding of the channels and protecting the channels from endoplasmic reticulum (ER)‐associated proteasomal degradation. The alpha2delta subunit produces an additional increase in current density

Gene Ontology: T-tubule (GO:0030315); positive regulation of muscle contraction (GO:0045933); calcium ion transmembrane transport (GO:0070588); L-type voltage-gated calcium channel complex (GO:1990454); voltage-gated calcium channel activity (GO:0005245); calcium ion binding (GO:0005509)

Components:
CACNB4 (Voltage-dependent L-type calcium channel subunit beta-4, UniProt O00305), 1 copy
CACNA2D1 processed chain (Voltage-dependent calcium channel subunit alpha-2/delta-1, UniProt P54289-PRO_0000005001), 1 copy
CACNA2D1 processed chain (Voltage-dependent calcium channel subunit alpha-2/delta-1, UniProt P54289-PRO_0000005002), 1 copy
CACNG1 (Voltage-dependent calcium channel gamma-1 subunit, UniProt Q06432), 1 copy
CACNA1S (Voltage-dependent L-type calcium channel subunit alpha-1S, UniProt Q13698), 1 copy

Disease: Hypokalemic periodic paralysis (hypoPP) is characterised by episodes of muscle paralysis lasting from a few to 24-48 hours and associated with a fall in blood potassium levels. Prevalence is estimated at around 1 in 100,000. The paralysis most often affects the four limbs, thus resulting in tetraplegia. Principle triggering factors include meals rich in carbohydrates and rest after exercise. Around 70% of cases are associated with mutations in the muscle calcium channel gene CACNA1S [MONDO:0008223].; Malignant hyperthermia (MH) is a pharmacogenetic disorder of skeletal muscle that presents as a hypermetabolic response to potent volatile anesthetic gases such as halothane, sevoflurane, desflurane and the depolarizing muscle relaxant succinylcholine, and rarely in humans, to stresses such as vigorous exercise and heat. The classic signs of MH include marked hyperthermia, tachycardia, tachypnea, increased carbon dioxide production, increased oxygen consumption, acidosis, muscle rigidity and rhabdomyolysis, all of which are related to a hypermetabolic response. In humans, the syndrome is inherited in autosomal dominant pattern [MONDO:0018493].
Rhea reactions: RHEA:29671
Evidence: biological system reconstruction evidence based on homology evidence used in manual assertion (ECO:0005610)
References: PMID 27273705, PMID 26680202